Relations of Homo sapiens DDAH1 in Comparative Toxicogenomics Database, through Pathway Commons
This database curates links between chemicals and genes. Its gene-to-gene pairs are inferred by rule, often only because both genes are linked to the same chemical, so the cited papers may not show a direct effect.

DDAH1 has its expression controlled by FGF2 [PMID 37664457]; NOG [PMID 27188386]; TGFB1 [PMID 30165855].
DDAH1 is affected by 17beta-estradiol [PMID 20660070, 22574217, 30165855, 32145629]; 2,3,7,8-tetrachlorodibenzodioxine [PMID 20106945, 21215274, 21632981, 32109520]; 4,4'-sulfonyldiphenol [PMID 34186270]; aflatoxin B1 [PMID 27153756]; all-trans-retinoic acid [PMID 23724009, 33167477]; aristolochic acid A [PMID 33212167]; benzo[a]pyrene [PMID 27901495]; benzo[a]pyrene diol epoxide I [PMID 20018196]; bisphenol A [PMID 28505145, 29275510, 31601247, 33221593, 34947998, 37567409]; butan-1-ol [PMID 29432896]; cadmium dichloride [PMID 24527689]; carbamazepine [PMID 25979313]; cisplatin [PMID 27392435]; cobalt dichloride [PMID 19320972, 24386269]; copper(II) sulfate [PMID 19549813]; cyclosporin A [PMID 19770486, 20106945]; dexamethasone [PMID 25047013]; dorsomorphin [PMID 27188386]; doxorubicin [PMID 29803840]; formaldehyde [PMID 17938736, 24140967, 27664576]; hydroquinone [PMID 31256213]; ivermectin [PMID 32959892]; lead(0) [PMID 28903495]; methylmercury chloride [PMID 23179753, 28001369]; phenylmercury acetate [PMID 26272509, 27188386].
DDAH1 is affected by progesterone [PMID 20660070]; sodium arsenite [PMID 17879257, 28589171, 29301061, 29361514]; taurine [PMID 16579726]; temozolomide [PMID 31758290]; thapsigargin [PMID 22378314]; trichostatin A [PMID 26272509, 27188386]; triclosan [PMID 30510588]; valproic acid [PMID 17292431, 23179753, 25979313, 27188386, 28001369]; zoledronic acid [PMID 24714768].